CALCA: pathway-derived functional interactions
Reactome functional interaction network. Organism: Homo sapiens.

- CALCA is acted on by [catalysis, same complex, shared input] GNAS, GNB1, GNG2.
- CALCA is acted on by [catalysis, shared input] ADORA2B.
- CALCA is acted on by [expression control] ATF1, CREB1, USF1, USF2.
- CALCA is functionally linked, without direction, to [same complex, shared input] CALCR, CALCRL, RAMP1.